Chimeric pathways, like this one describing the synthesis of different CDP-3,6-dideoxyhexoses, comprise reactions and enzymes from multiple organisms, and are not expected to occur in their entirety in a single organism
The challenge of constructing, classifying and representing metabolic pathways. Ron Caspi, et al. FEMS Microbiol Lett. ;345(2):85-93. PMC4026850, Fig. 2

Chimeric pathways, like this one describing the synthesis of different CDP-3,6-dideoxyhexoses, comprise reactions and enzymes from multiple organisms, and are not expected to occur in their entirety in a single organism. The title of chimeric MetaCyc pathways is labeled as such to ensure that the reader is aware of their special status. In addition, rather than a taxonomic range, the pathway comments provide a list of taxa known to possess parts of the pathway (not shown). Compounds are shown in red, enzymes in yellow, genes in purple, and EC numbers in blue.

Candidate Homo sapiens genes, from OCR of the figure and alias matching: CUX1
